Brain Symptoms of Tuberous Sclerosis Complex: Pathogenesis and Treatment
Brain Symptoms of Tuberous Sclerosis Complex: Pathogenesis and Treatment. Masashi Mizuguchi, et al. Int J Mol Sci. 2021 Jul;22(13):6677. PMC8268912, F5

Vicious cycle in the brains of infants with epileptic encephalopathy of any etiology (top), and its association with TSC (bottom), showing the involvement of the mTOR pathway. Boxes with blue letters indicate therapeutic measures currently available and commonly used.
